Enzyme: exo-acting protein-alpha-N-acetylgalactosaminidase
EC 3.2.1.217
Class: Hydrolases > Glycosylases > Glycosidases, i.e. enzymes that hydrolyse O- and S-glycosyl compounds
Systematic name: [protein]-N-acetyl-alpha-D-galactosalaminyl-(L-serine/L-threonine) N-acetylgalactosaminohydrolase
Also called: Nag31

## Reaction
- a [protein]-N-acetyl-alpha-D-galactosalaminyl-(L-serine/L-threonine) + H2O = a [protein]-(L-serine/L-threonine) + N-acetyl-D-galactosamine

## Substrates
- [protein]-N-acetyl-alpha-D-galactosalaminyl-(L-serine/L-threonine); H2O

## Products
- [protein]-(L-serine/L-threonine); N-acetyl-D-galactosamine

## Comment
- The enzyme, which belongs to the glycosylhydrolase 31 (GH31) family, is an exo-acting alpha-N-acetylgalactosaminidase that acts on the innermost alpha-GalNAc residues at the core of O-glycans when no other saccharides are attached to it. Unlike EC 3.2.1.49, alpha-N-acetylgalactosaminidase, it is not able to act on blood group A antigen.

## Orthologs
- exo-acting protein-alpha-N-acetylgalactosaminidase (nag31, K25767)

## History
- EC 3.2.1.217 created 2022

## References
- Rahfeld P et al. Prospecting for microbial alpha-N-acetylgalactosaminidases yields a new class of GH31 O-glycanase. J Biol Chem 294:16400-16415 (2019) PMID:31530641
- Miyazaki T and Park EY. Crystal structure of the Enterococcus faecalis alpha-N-acetylgalactosaminidase, a member of the glycoside hydrolase family 31. FEBS Lett 594:2282-2293 (2020) PMID:32367553
- Ikegaya M et al. Biochemical characterization of Bombyx mori alpha-N-acetylgalactosaminidase belonging to the glycoside hydrolase family 31. Insect Mol Biol 30:367-378 (2021) PMID:33742736
- Miyazaki T et al. Structural and mechanistic insights into the substrate specificity and hydrolysis of GH31 alpha-N-acetylgalactosaminidase. Biochimie 195:90-99 (2022) PMID:34826537
